MNXR195009: thiosulfate sulfurtransferase

Reaction: thiosulfate + L-1,4-dithiothreitol = (4R,5R)-1,2-dithiane-4,5-diol + sulfite + sulfanediyl group
Not balanced or not checked.
EC numbers: 2.8.1.1 (thiosulfate sulfurtransferase)

The same reaction in each source database:
- SABIO-RK 15588: 1,4-Dithiothreitol + Thiosulfate = Oxidized dithiothreitol + Sulfide + Sulfite
